Phospholipid metabolism in Mycoplasmoides gallisepticum (strain R(low / passage 15 / clone 2)) (Mycoplasma gallisepticum)

Class: Lipid metabolism

Member: Phosphate acyltransferase, gene plsX (MYCGA4940), UniProt Q7NAZ1, EC 2.3.1.274
  a fatty acyl-[ACP] + phosphate = an acyl phosphate + holo-[ACP] [RHEA:42292]
  Location: Cytoplasm
  Evidence for the pathway: by sequence model
Member: Glycerol-3-phosphate acyltransferase, gene plsY (MYCGA3860), UniProt Q7NB93, EC 2.3.1.275
  an acyl phosphate + sn-glycerol 3-phosphate = a 1-acyl-sn-glycero-3-phosphate + phosphate [RHEA:34075]
  Location: Cell membrane; Multi-pass membrane protein
  Evidence for the pathway: by sequence model
